Organism: Homo sapiens
Source: miRTarBase
Content: experimentally tested microRNA to target interactions; genes are those of the organism named

Weak evidence from HITS-CLIP, PMID 19536157 (3):
ERO1A, UBXN2A, MYH15

Weak evidence from HITS-CLIP, PMID 23313552 (13):
- DTWD2 (DTW motif tRNA-uridine aminocarboxypropyltransferase 2)
- ENPP1 (ectonucleotide pyrophosphatase/phosphodiesterase 1)
- LRRC3C (leucine rich repeat containing 3C)
- GLUL (glutamate-ammonia ligase)
- TERF2 (telomeric repeat binding factor 2)
- GDPD5 (glycerophosphodiester phosphodiesterase domain containing 5)
- MAPKAPK5 (MAPK activated protein kinase 5)
- ZSCAN22 (zinc finger and SCAN domain containing 22)
- ATP5MC1 (ATP synthase membrane subunit c locus 1)
- SCNM1 (sodium channel modifier 1)
- RNF24 (ring finger protein 24)
- OLA1 (Obg like ATPase 1)
- CGAS (cyclic GMP-AMP synthase)

Weak evidence from HITS-CLIP, PMID 23824327 (8):
GRK3, GATAD1, C1orf116, RIOK3, EEIG2, CNOT6, SIK3, ZNF207

Weak evidence from HITS-CLIP, PMID 27418678 (2):
SLC24A4, TRABD2A

Weak evidence from PAR-CLIP, PMID 20371350 (4):
- DCAF7 (DDB1 and CUL4 associated factor 7)
- HES6 (hes family bHLH transcription factor 6)
- IRF2BP2 (interferon regulatory factor 2 binding protein 2)
- LPP (LIM domain containing preferred translocation partner in lipoma)

Weak evidence from PAR-CLIP, PMID 21572407 (3):
- ZKSCAN8 (zinc finger with KRAB and SCAN domains 8)
- DMKN (dermokine)
- RAB5B (RAB5B, member RAS oncogene family)

Weak evidence from PAR-CLIP, PMID 22012620 (3):
- SLC8A1 (solute carrier family 8 member A1)
- TPD52L3 (TPD52 like 3)
- YWHAB (tyrosine 3-monooxygenase/tryptophan 5-monooxygenase activation protein beta)

Weak evidence from PAR-CLIP, PMID 22100165 (2):
GTPBP4 CENPN

Weak evidence from PAR-CLIP, PMID 22291592 (1):
- ZBTB37 (zinc finger and BTB domain containing 37)

Weak evidence from PAR-CLIP, PMID 23446348 (14):
RBM22, ZNF250, MCM8, C3orf62, MRPS16, MYPN, FARSB, TIMELESS, ITPRIPL1, YWHAQ, TUBB2A, ZRSR2P1, DYRK1A, MRM3

Weak evidence from PAR-CLIP, PMID 23592263 (17):
- ARL14EP (ARF like GTPase 14 effector protein)
- CHD7 (chromodomain helicase DNA binding protein 7)
- CYP2C19 (cytochrome P450 family 2 subfamily C member 19)
- CYP4A11 (cytochrome P450 family 4 subfamily A member 11)
- CYP4A22 (cytochrome P450 family 4 subfamily A member 22)
- GNL3L (G protein nucleolar 3 like)
- NMNAT1 (nicotinamide nucleotide adenylyltransferase 1)
- PIP4K2A (phosphatidylinositol-5-phosphate 4-kinase type 2 alpha)
- PLXND1 (plexin D1)
- PRRC2B (proline rich coiled-coil 2B)
- RAD21 (RAD21 cohesin complex component)
- REST (RE1 silencing transcription factor)
- SHISA6 (shisa family member 6)
- STIM1 (stromal interaction molecule 1)
- TNRC18P2 (trinucleotide repeat containing 18 pseudogene 2)
- ZNF460 (zinc finger protein 460)
- ZNFX1 (zinc finger NFX1-type containing 1)

Weak evidence from PAR-CLIP, PMID 24398324 (1):
- ZBTB22 (zinc finger and BTB domain containing 22)

Weak evidence from PAR-CLIP, PMID 26701625 (14):
- AFMID (arylformamidase)
- C1orf115 (chromosome 1 open reading frame 115)
- FAT3 (FAT atypical cadherin 3)
- GPR183 (G protein-coupled receptor 183)
- KDM2A (lysine demethylase 2A)
- MALL (mal, T cell differentiation protein like)
- NPR1 (natriuretic peptide receptor 1)
- PPP6R1 (protein phosphatase 6 regulatory subunit 1)
- RNF40 (ring finger protein 40)
- SLC9A7 (solute carrier family 9 member A7)
- TMEM41B (transmembrane protein 41B)
- TNFRSF10A (TNF receptor superfamily member 10a)
- TUBB (tubulin beta class I)
- ZBTB20 (zinc finger and BTB domain containing 20)

Weak evidence from PAR-CLIP, PMID 27292025 (23):
DR1, ELK4, FUT1, GINM1, HEXA, IMP4, MDM2, MELK, NANOG, PLEKHG2, PRIM1, S1PR2, SMIM17, SSBP2, TCF23, TNFRSF13C, TNFSF15, TYRO3, VCAM1, YES1, ZNF324B, ZNF780B, ZNF878

microRNA: hsa-miR-4683
